Arabinogalactan peptidoglycan biosynthesis in Mycobacterium tuberculosis
Subsystem of Rienksma2014 - Genome-scale constraint-based metabolic model of M.tuberculosis (BioModels MODEL1411110000), a genome-scale metabolic model of Mycobacterium tuberculosis. It holds 2 reactions and 1 gene.

1. PTGLCN
   Undecaprenyl-diphospho-N-acetylmuramoyl-(N-acetylglucosamine)-L-alanyl-D-glutamyl-meso-2,6-diaminopimeloyl-D-alanyl-D-alanine → decaprenyl phosphate + Peptidoglycan  (cytoplasm)
   Genes: Rv2518c

2. AGPGLCN
   30 Peptidoglycan + arabinogalactan-decaprenylphosphate large complex → decaprenyl phosphate + arabinogalactan-peptidoglycan large cell wall complex  (cytoplasm)